Valine, Leucine, and Isoleucine Metabolism in Escherichia coli APEC O1
Subsystem of iAPECO1_1312, a genome-scale metabolic model of Escherichia coli APEC O1. It holds 16 reactions and 15 genes.

1. Dihydroxy-acid dehydratase (2,3-dihydroxy-3-methylbutanoate), EC 4.2.1.9
   (R)-2,3-Dihydroxy-3-methylbutanoate -> 3-Methyl-2-oxobutanoate + H2O  (cytosol)
   Genes: APECO1_RS21485
   Rhea 24810, 24811; KEGG R04441; MetaNetX MNXR97358

2. 2-isopropylmalate synthase, EC 2.3.3.13
   3-Methyl-2-oxobutanoate + Acetyl-CoA + H2O -> 3-Carboxy-3-hydroxy-4-methylpentanoate + CoA + H+  (cytosol)
   Genes: APECO1_RS00410
   Rhea 21527, 21525; KEGG R01213; MetaNetX MNXR100879

3. 2-isopropylmalate hydratase, EC 4.2.1.33
   2-Isopropylmaleate + H2O <-> 3-Carboxy-3-hydroxy-4-methylpentanoate  (cytosol)
   Genes: APECO1_RS00395 and APECO1_RS00400
   Rhea 16293, 16295; KEGG R03968; MetaNetX MNXR100826

4. Valine transaminase, EC 2.6.1.42, 2.6.1.6
   2-Oxoglutarate + L-Valine <-> 3-Methyl-2-oxobutanoate + L-Glutamate  (cytosol)
   Genes: APECO1_RS21480
   Rhea 24813, 24816; KEGG R01214; MetaNetX MNXR96230

5. Valine-pyruvate aminotransferase, EC 2.6.1.66
   3-Methyl-2-oxobutanoate + L-Alanine <-> Pyruvate + L-Valine  (cytosol)
   Genes: APECO1_RS20475
   Rhea 22915, 22914; KEGG R01215; MetaNetX MNXR105217

6. 2-aceto-2-hydroxybutanoate synthase, EC 2.2.1.6
   2-Oxobutanoate + H+ + Pyruvate -> (S)-2-Aceto-2-hydroxybutanoate + CO2  (cytosol)
   Genes: (APECO1_RS21005 and APECO1_RS21010) or (APECO1_RS00425 and APECO1_RS00430)
   Rhea 27657, 27655; KEGG R08648; MetaNetX MNXR95260

7. Ketol-acid reductoisomerase (2-Acetolactate), EC 1.1.1.86
   (S)-2-Aceto-2-hydroxybutanoate + H+ + NADPH <-> (R)-2,3-Dihydroxy-3-methylpentanoate + NADP+  (cytosol)
   Genes: APECO1_RS21500
   Rhea 13496, 13494; MetaNetX MNXR100902

8. Dihydroxy-acid dehydratase (2,3-dihydroxy-3-methylpentanoate), EC 4.2.1.9
   (R)-2,3-Dihydroxy-3-methylpentanoate -> (S)-3-Methyl-2-oxopentanoate + H2O  (cytosol)
   Genes: APECO1_RS21485
   Rhea 27694, 27696; KEGG R05070; MetaNetX MNXR97359

9. Isoleucine transaminase, EC 2.6.1.42
   2-Oxoglutarate + L-Isoleucine <-> (S)-3-Methyl-2-oxopentanoate + L-Glutamate  (cytosol)
   Genes: APECO1_RS21480
   Rhea 24803, 24802; KEGG R02199; MetaNetX MNXR96228

10. Leucine transaminase (irreversible), EC 2.6.1.42, 2.6.1.6, 2.6.1.67
   4-Methyl-2-oxopentanoate + L-Glutamate -> 2-Oxoglutarate + L-Leucine  (cytosol)
   Genes: APECO1_RS21480 or APECO1_RS23155
   Rhea 18323, 18324; KEGG R01090; MetaNetX MNXR96229

11. Acetolactate synthase, EC 2.2.1.6
   H+ + 2 Pyruvate -> (S)-2-Acetolactate + CO2  (cytosol)
   Genes: (APECO1_RS21005 and APECO1_RS21010) or (APECO1_RS00425 and APECO1_RS00430)
   Rhea 25252, 25251; KEGG R00226; MetaNetX MNXR95271

12. Ketol-acid reductoisomerase (2,3-dihydroxy-3-methylbutanoate), EC 1.1.1.86, 1.1.1.383
   (R)-2,3-Dihydroxy-3-methylbutanoate + NADP+ <-> (S)-2-Acetolactate + H+ + NADPH  (cytosol)
   Genes: APECO1_RS21500
   Rhea 22070, 22068; KEGG R04439; MetaNetX MNXR97523

13. 3-isopropylmalate dehydrogenase, EC 1.1.1.85
   3-Carboxy-2-hydroxy-4-methylpentanoate + NAD+ -> 3-Carboxy-4-methyl-2-oxopentanoate + H+ + NADH  (cytosol)
   Genes: APECO1_RS00405
   Rhea 10894, 10893; KEGG R04426; MetaNetX MNXR100878

14. 2-Oxo-4-methyl-3-carboxypentanoate decarboxylation, EC 1.1.1.85
   3-Carboxy-4-methyl-2-oxopentanoate + H+ -> 4-Methyl-2-oxopentanoate + CO2  (cytosol)
   Genes: none (spontaneous)
   Rhea 25078, 25080; KEGG R01652; MetaNetX MNXR102180

15. 3-isopropylmalate dehydratase, EC 4.2.1.33
   3-Carboxy-2-hydroxy-4-methylpentanoate <-> 2-Isopropylmaleate + H2O  (cytosol)
   Genes: APECO1_RS00395 and APECO1_RS00400
   Rhea 10679, 10677; KEGG R04001; MetaNetX MNXR100827

16. L-threonine deaminase, EC 4.3.1.19
   L-Threonine -> 2-Oxobutanoate + Ammonium  (cytosol)
   Genes: APECO1_RS18070 or APECO1_RS21490
   Rhea 22108, 22111; KEGG R00996; MetaNetX MNXR104714